Ly86 (MGI:MGI:1321404)
Organism: Mus musculus
Type: Gene Ontology causal activity model

Annotated activities:
- Ly86 acts causally upstream of or within positive regulation of lipopolysaccharide-mediated signaling pathway [genetic interaction, sequence orthology: PMID 10880523]